Cholesterol metabolism
Rattus norvegicus pathway, WikiPathways WP632
Classified as: cholesterol metabolic pathway; arterial occlusive disease pathway

Cholesterol is essential for life - it's a required for the regulation of membrane fluidity. Cholesterol also serves as a precursor for many other biochemical pathways.

Cholesterol is synthesized throughout the body but mainly in liver, intestines, adrenal glands and reproductive organs. Synthesis starts with the combination of Acetyl-CoA and Acetoacetyl-CoA. An important intemediary in the synthesis of cholesterol is mevalonate.

Synthesis of cholesterol is regulated by a homeostatic mechanism.

How the pathway is wired (the order is not curated; it follows the arrows of the diagram):
1. Acetyl-CoA => HMG-CoA (also taking part, side not shown in the drawing: Acetoacetyl-CoA; catalysed by Hmgcs1)
2. HMG-CoA => Mevalonate (catalysed by Hmgcr)
3. Mevalonate => Mevalonate Pyrophosphat (catalysed by MVK)
4. Mevalonate Pyrophosphat => Isopentenyl pyrophosphate (catalysed by Mvd)
5. Isopentenyl pyrophosphate <=> Dimethylallylpyrophosphate (catalysed by Idi1)
6. Isopentenyl pyrophosphate => Farnesyl pyrophosphate (catalysed by Fdps)
7. Dimethylallylpyrophosphate => Geranyl pyrophosphate
8. Geranyl pyrophosphate => Farnesyl pyrophosphate (catalysed by Fdps)
9. Farnesyl pyrophosphate => Squalene (catalysed by Fdft1)
10. Squalene => (S)-2,3-Epoxysqualene (catalysed by Sqle)
11. (S)-2,3-Epoxysqualene => Lanosterin (catalysed by Lss (Spatc1l))
12. Lanosterin => Lathosterol (catalysed by (Nsdhl, Sc4mol (Msmo1)); dashed line)
13. Lathosterol => Dehydrocholesterol (catalysed by Sc5d)
14. Dehydrocholesterol => Cholesterol (catalysed by Dhcr7)
15. Cholesterol translocates to Cholesterol [nucleus]
16. Cholesterol -> Cholesterol ester (also taking part, side not shown in the drawing: Fatty Acid CoA; catalysed by Soat1)
17. Cholesterol ester -> (Apoe, Apoc2, Apoc1)
18. Sterol regulatory element [nucleus] drives transcription or translation of Sterol responsive genes [nucleus]
19. LDL -> Scarb1
20. LDL -> Ldlr
21. LDL => IDL (catalysed by Lipc)
22. Ldlr -> Hmgcr (with Scarb1)
23. IDL => Cholesterol
24. IDL -> HDL
25. HDL -> VLDL
26. HDL -> IDL
27. VLDL => IDL (catalysed by Lpl)
28. VLDL -> HDL

Also drawn, without a connecting line: Srebf1 [nucleus]; Lrp1

Members (23): Hmgcs1, Soat1, Scarb1, Fdft1, Hmgcr, Apoe, Mvk, Dhcr7, Srebf1, Apoc2, Spatc1l, Fdps, Sqle, Ldlr, Lpl, Lipc, Apoc1, Mvd, Nsdhl, Idi1, Msmo1, Lrp1, Sc5d

Compounds: (S)-2,3-Epoxysqualene, Isopentenyl pyrophosphate, Lathosterol, Dimethylallylpyrophosphate, Mevalonate, HDL, Squalene, LDL, Lanosterin, IDL, Acetoacetyl-CoA, Mevalonate Pyrophosphat, Cholesterol, Geranyl pyrophosphate, Dehydrocholesterol, HMG-CoA, Cholesterol ester, Fatty Acid CoA, VLDL, Acetyl-CoA, Farnesyl pyrophosphate

Diagram labels: Nucleus
References:
- Wassmann S et al. (2002) Improvement of Endothelial Function by HMG-CoA Reductase Inhibitors. Drug News Perspect. PMID 12677213
- Gadbut AP et al. (1997) Induction of the cholesterol metabolic pathway regulates the farnesylation of RAS in embryonic chick heart cells: a new role for ras in regulating the expression of muscarinic receptors and G proteins. EMBO J. PMID 9405354